Curated chemical-gene interactions, Comparative Toxicogenomics Database
Organism: Homo sapiens

The compound results in increased activity of protein:
- CASP1 (PMID 22075093)

The compound results in increased expression of mRNA:
- IL1B (PMID 22075093)

Interactions in context:
- Alum Compounds promotes the reaction [the compound results in increased activity of CASP1 protein] (PMID 22075093)
- Alum Compounds promotes the reaction [the compound results in increased expression of and results in increased secretion of CASP1 protein modified form] (PMID 22075093)
- [Aluminum Hydroxide co-treated with Magnesium Hydroxide] promotes the reaction [the compound results in increased activity of CASP1 protein] (PMID 22075093)
- [Aluminum Hydroxide co-treated with Magnesium Hydroxide] promotes the reaction [the compound results in increased expression of and results in increased secretion of CASP1 protein modified form] (PMID 22075093)
- the compound results in increased expression of and results in increased secretion of CASP1 protein modified form (PMID 22075093)
- the compound promotes the reaction [Alum Compounds results in increased secretion of IL1B protein] (PMID 22075093)
- the compound promotes the reaction [[Aluminum Hydroxide co-treated with Magnesium Hydroxide] results in increased secretion of IL1B protein] (PMID 22075093)

Compound: N-t-butyl-n'-tetradecyl-3-tetradecylaminopropionamidine (MeSH C089665)
